Signed signalling graph, receptors to effectors. Organism: Homo sapiens.

- 17beta-estradiol activates (+) ESR1
- ESR1 (any of ESR1, ESR2) activates (+) SRC
- SRC activates (+) PIK3R5; HRAS
- HRAS (any of HRAS, KRAS, NRAS) activates (+) RAF1
- RAF1 activates (+) MAP2K1
- MAP2K1 (any of MAP2K1, MAP2K2) activates (+) MAPK1
- MAPK1 (any of MAPK1, MAPK3) activates (+) CREB3
- CREB3 (any of CREB3, CREB1, ATF2, ATF6B, CREB3L4, ATF4, CREB3L2, CREB3L3, CREB3L1, CREB5) activates (+) Unfolded protein response / Transcription regulation
- PIK3R5 (any of PIK3R5, PIK3CA, PIK3CB, PIK3CD, PIK3CG, PIK3R1, PIK3R2, PIK3R3) activates (+) AKT3
- AKT3 (any of AKT3, AKT1, AKT2) activates (+) NOS3
- 17beta-estradiol activates (+) GPER1
- GPER1 activates (+) GNAS
- GNAS activates (+) ADCY1; SRC
- SRC activates (+) MMP2
- MMP2 (any of MMP2, MMP9) activates (+) HBEGF
- HBEGF activates (+) HBEGF
- HBEGF activates (+) EGFR
- EGFR activates (+) SHC2; PIK3R5
- AKT3 (any of AKT3, AKT1, AKT2) activates (+) Glycogen biosynthesis
- SHC2 (any of SHC2, SHC4, SHC3, SHC1) activates (+) GRB2
- GRB2 activates (+) SOS1
- SOS1 (any of SOS1, SOS2) activates (+) HRAS
- ADCY1 (any of ADCY1, ADCY2, ADCY3, ADCY5, ADCY6, ADCY7, ADCY8, ADCY9, ADCY4) activates (+) 3',5'-cyclic AMP
- 3',5'-cyclic AMP activates (+) PRKACA
- PRKACA (any of PRKACA, PRKACB, PRKACG) inhibits (-) RAF1
- MAPK1 (any of MAPK1, MAPK3) activates (+) ESR1 17beta-estradiol; ESR1 FOS; CREB3
- ESR1 17beta-estradiol activates (+) Transcription regulation
- ESR1 FOS (any of ESR1, ESR2, FOS, JUN, SP1) activates (+) Transcription regulation
- gamma-aminobutyric acid activates (+) GABBR1
- GABBR1 (any of GABBR1, GABBR2) activates (+) GNAI1
- GNAI1 (any of GNAI1, GNAI2, GNAI3, GNAO1) activates (+) KCNJ3
- beta-endorphin activates (+) OPRM1
- OPRM1 activates (+) GNAI1
- GRM1 activates (+) GNAQ
- GNAQ activates (+) PLCB1
- PLCB1 (any of PLCB1, PLCB2, PLCB3, PLCB4) activates (+) 1D-myo-inositol 1,4,5-trisphosphate; diglyceride
- diglyceride activates (+) PRKCD
- PRKCD activates (+) ADCY1
- PRKACA (any of PRKACA, PRKACB, PRKACG) activates (+) CREB3
- PRKACA (any of PRKACA, PRKACB, PRKACG) inhibits (-) KCNJ3
- KCNJ3 (any of KCNJ3, KCNJ5, KCNJ6, KCNJ9) activates (+) Potassium transport
- 1D-myo-inositol 1,4,5-trisphosphate activates (+) ITPR1
- ITPR1 (any of ITPR1, ITPR2, ITPR3) activates (+) calcium atom
- calcium atom activates (+) CALML6
- CALML6 (any of CALML6, CALML5, CALM1, CALM2, CALM3, CALML3) activates (+) NOS3
- NOS3 activates (+) nitric oxide
- nitric oxide activates (+) CREB3

Genes (88): ADCY1, ADCY2, ADCY3, ADCY4, ADCY5, ADCY6, ADCY7, ADCY8, ADCY9, AKT1, AKT2, AKT3, ATF2, ATF4, ATF6B, CALM1, CALM2, CALM3, CALML3, CALML5, CALML6, CREB1, CREB3, CREB3L1, CREB3L2, CREB3L3, CREB3L4, CREB5, EGFR, ESR1, ESR2, FOS, GABBR1, GABBR2, GNAI1, GNAI2, GNAI3, GNAO1, GNAQ, GNAS, GPER1, GRB2, GRM1, HBEGF, HRAS, ITPR1, ITPR2, ITPR3, JUN, KCNJ3, KCNJ5, KCNJ6, KCNJ9, KRAS, MAP2K1, MAP2K2, MAPK1, MAPK3, MMP2, MMP9, NOS3, NRAS, OPRM1, PIK3CA, PIK3CB, PIK3CD, PIK3CG, PIK3R1, PIK3R2, PIK3R3, PIK3R5, PLCB1, PLCB2, PLCB3, PLCB4, PRKACA, PRKACB, PRKACG, PRKCD, RAF1, SHC1, SHC2, SHC3, SHC4, SOS1, SOS2, SP1, SRC

Pathway: Estrogen signaling pathway